Caption: Schematic diagram of nitric oxide-activated AMPK activation in β cells. Nitric oxide induces IRE1-dependent phosphorylation of AMPK and subsequent AMPK-dependent phosphorylation of Raptor and ACC. The AMPK signaling node connects IRE1 to mTORC1 in response to nitric oxide (black arrows) and is independent of the currently known AMPK kinases (gray arrows, indicating that they do not participate in this pathway). The direct effects of nitric oxide on IRE1 are currently unknown.
Paper: IRE1-Dependent Activation of AMPK in Response to Nitric Oxide  . Gordon P. Meares, et al. Mol Cell Biol. 2011 Nov;31(21):4286-4297. PMC3209336, F7
Pathway figure: Nitric oxide-activated AMPK activation in B cells
